Salvage pyrimidine ribonucleotides

Organism: multiple species (generic pathway)
Source: PANTHER Pathway P02775

Pyrimidine ribonucleotides can be synthesize in two ways, de novo biosynthesis and salvaging pathways. In salvaging pathways nucleosides from RNA and DNA breakdown can reenter pyrimidine ribonucleotide de novo biosynthesis.
Website=www.biocyc.org/Ecoli/Pathways/
Reference: Voet and Voet (textbook) Biochemistry

Steps (the source gives no order; links and order are inferred where one step's product is used by another):

Step 1. State transition
Reaction: cytidine + H2O => uridine + NH3
Catalyst: Cytodine deaminase
Leads to: step 3, step 2

Step 2. State transition
Reaction: PO4 + uridine => ribose-1-phosphate + uracil
Catalyst: Uracil phosphoribosyl transferase
Where:
  Uracil phosphoribosyl transferase: family of Homo sapiens UPRT; Aquifex aeolicus VF5 upp; Arabidopsis thaliana UPP, UKL4, UKL3; Bacillus subtilis subsp. subtilis str. 168 upp; Deinococcus radiodurans R1 = ATCC 13939 = DSM 20539 upp; Fusobacterium nucleatum subsp. nucleatum ATCC 25586 A0ABN5J1U3; Halobacterium salinarum NRC-1 upp; Macaca mulatta UPRT; Mycobacterium tuberculosis H37Rv upp; Pan troglodytes UPRT; Pseudomonas aeruginosa PAO1 upp; Pyrobaculum aerophilum str. IM2 upp; Saccharolobus solfataricus P2 upp; Schizosaccharomyces pombe 972h- SPAC1399.04c; Streptomyces coelicolor A3(2) upp; Synechocystis sp. PCC 6803 substr. Kazusa upp; Thermotoga maritima MSB8 upp
Leads to: step 8

Step 3. State transition
Reaction: GTP + uridine => GDP + UMP
Catalyst: Uridine kinase
Where:
  Uridine kinase: family of Homo sapiens UCK1, UCK2, UCKL1; Anopheles gambiae 1274917; Arabidopsis thaliana TTM2, UKL4, GIP1L, UKL5, UKL1, UKL2, TTM1; Bacillus subtilis subsp. subtilis str. 168 udk; Caenorhabditis briggsae A0AAE9ABM5; Caenorhabditis elegans F19B6.1; Danio rerio uck2a; Deinococcus radiodurans R1 = ATCC 13939 = DSM 20539 udk; Drosophila melanogaster l(2)k01209, Uck; Escherichia coli K-12 udk; Gallus gallus UCKL1; Halobacterium salinarum NRC-1 udk; Macaca mulatta UCK1, UCK2; Monodelphis domestica UCK2, UCKL1; Mus musculus Uck1, Uck2, Uckl1; Oryza sativa Japonica Group Os02g0708200; Pan troglodytes UCK2; Rattus norvegicus Uck2, Uck1; Saccharomyces cerevisiae S288C URK1; Schizosaccharomyces pombe 972h- urk1

Step 4. State transition
Reaction: GTP + cytidine => CMP + GDP
Catalyst: Cytidine kinase
Where:
  Cytidine kinase: family of Homo sapiens UCK1, UCK2, UCKL1; Anopheles gambiae 1274917; Arabidopsis thaliana TTM2, UKL4, GIP1L, UKL5, UKL1, UKL2, TTM1; Bacillus subtilis subsp. subtilis str. 168 udk; Caenorhabditis briggsae A0AAE9ABM5; Caenorhabditis elegans F19B6.1; Danio rerio uck2a; Deinococcus radiodurans R1 = ATCC 13939 = DSM 20539 udk; Drosophila melanogaster l(2)k01209, Uck; Escherichia coli K-12 udk; Gallus gallus UCKL1; Halobacterium salinarum NRC-1 udk; Macaca mulatta UCK1, UCK2; Monodelphis domestica UCK2, UCKL1; Mus musculus Uck1, Uck2, Uckl1; Oryza sativa Japonica Group Os02g0708200; Pan troglodytes UCK2; Rattus norvegicus Uck2, Uck1; Saccharomyces cerevisiae S288C URK1; Schizosaccharomyces pombe 972h- urk1
Leads to: step 5

Step 5. State transition
Reaction: ATP + CMP => ADP + CDP
Catalyst: Cytidylate kinase
Where:
  Cytidylate kinase: family of Anopheles gambiae 1278788; Caenorhabditis elegans C29F7.3, F40F8.1; Dictyostelium discoideum pyrK; Drosophila melanogaster Cmpk; Gallus gallus CMPK; Macaca mulatta CMPK1; Mus musculus Cmpk1, Ak8; Pan troglodytes CMPK1; Rattus norvegicus Ak8, Cmpk1
Leads to: step 6

Step 6. State transition
Reaction: ATP + CDP => CTP + ADP
Catalyst: CDP kinase
Where:
  CDP kinase: family of Homo sapiens NME4, NME3, NME2; Anopheles gambiae 1274917; Arabidopsis thaliana TTM2, UKL4, GIP1L, UKL5, UKL1, UKL2, TTM1; Bacillus subtilis subsp. subtilis str. 168 udk; Caenorhabditis briggsae A0AAE9ABM5; Caenorhabditis elegans F19B6.1; Danio rerio uck2a; Deinococcus radiodurans R1 = ATCC 13939 = DSM 20539 udk; Drosophila melanogaster l(2)k01209, Uck; Escherichia coli K-12 udk; Halobacterium salinarum NRC-1 udk; Monodelphis domestica UCK2; Mus musculus Uck1, Uck2; Oryza sativa Japonica Group Os02g0708200; Rattus norvegicus Uck2, Uck1; Saccharomyces cerevisiae S288C URK1; Schizosaccharomyces pombe 972h- urk1

Step 7. State transition
Reaction: cytosine + H2O => NH3 + uracil
Catalyst: Cytosine deaminase
Where:
  Cytosine deaminase: family of Homo sapiens ADAT2; Aquifex aeolicus VF5 tadA; Arabidopsis thaliana TADA; Bacillus subtilis subsp. subtilis str. 168 guaD, tadA; Bos taurus ADAT2; Bradyrhizobium diazoefficiens USDA 110 tadA; Caenorhabditis briggsae A0AAE9IRZ5; Caenorhabditis elegans JC8.4, gda-1, gda-2; Chlamydia trachomatis D/UW-3/CX yfhC; Deinococcus radiodurans R1 = ATCC 13939 = DSM 20539 tilS; Drosophila melanogaster CG5292; Escherichia coli K-12 codA, tadA; Macaca mulatta ADAT2; Methanosarcina acetivorans C2A MA_3407; Mus musculus Adat2; Mycobacterium tuberculosis H37Rv tadA; Pan troglodytes ADAT2; Saccharomyces cerevisiae S288C TAD2, FCY1; Schizosaccharomyces pombe 972h- tad2; Streptomyces coelicolor A3(2) tadA, SCO4974; Synechocystis sp. PCC 6803 substr. Kazusa tadA
Leads to: step 8

Step 8. State transition
Reaction: PRPP + uracil => PPi + UMP
Catalyst: Uridine phosphorylase
Where:
  Uridine phosphorylase: family of Homo sapiens UPP2, UPP1; Anopheles gambiae 1272077; Drosophila melanogaster CG6330, CG17224, CG3788; Macaca mulatta UPP2; Mus musculus Upp2, Upp1; Pan troglodytes UPP1; Rattus norvegicus Upp2, Upp1

Genes (10): ADAT2, NME2, NME3, NME4, UCK1, UCK2, UCKL1, UPP1, UPP2, UPRT